CSTF2T: pathway-derived functional interactions
Reactome functional interaction network. Organism: Homo sapiens.

CSTF2T is acted on by [catalysis, same complex, shared input] CLP1, CPSF6, CPSF7, NUDT21, PCF11.
CSTF2T is functionally linked, without direction, to [same complex, shared input] ALYREF, CHTOP, CPSF1, CPSF2, CPSF3, CPSF4, DDX39A, DDX39B, FIP1L1, NCBP1, NCBP2, PABPN1, PAPOLA, POLDIP3, SARNP, SYMPK, THOC1, THOC2, THOC3, THOC5, THOC6, THOC7, WDR33, ZC3H11A.
CSTF2T is functionally linked, without direction, to [same complex] AQR, BCAS2, BUD31, CASC3, CCAR1, CD2BP2, CDC40, CDC5L, CHERP, CRNKL1, CSTF1, CSTF3, CTNNBL1, CWC15, CWC22, CWC25, CWC27, DDX23, DDX42, DDX46, DDX5, DHX15, DHX16, DHX38, DHX9, DNAJC8, EFTUD2, EIF4A3, ELAVL1, ELAVL2, FUS, GPKOW, GTF2F1, GTF2F2, HNRNPA0, HNRNPA1, HNRNPA2B1, HNRNPA3, HNRNPC, HNRNPD, HNRNPF, HNRNPH1, HNRNPH2, HNRNPK, HNRNPL, HNRNPM, HNRNPR, HNRNPU, HNRNPUL1, HSPA8, ISY1, MAGOH, MAGOHB, PCBP1, PCBP2, PHF5A, PLRG1, POLR2A, POLR2B, POLR2C, POLR2D, POLR2E, POLR2F, POLR2G, POLR2H, POLR2I, POLR2J, POLR2K, POLR2L, PPIE, PPIL1, PQBP1, PRCC, PRPF19, PRPF6, PRPF8, PTBP1, PUF60, RBM17, RBM22, RBM5, RBM8A, RBMX, RNPS1, SF3A1, SF3A2, SF3A3, SF3B1, SF3B2, SF3B3, SF3B4, SF3B5, SF3B6, SLU7, SMNDC1, SNRNP200, SNRNP40, SNRPA1, SNRPB, SNRPB2, SNRPD1, SNRPD2, SNRPD3, SNRPE, SNRPF, SNRPG, SNRPN, SNW1, SRRM1, SRRM2, SRRT, SRSF1, SRSF11, SRSF2, SRSF3, SRSF4, SRSF5, SRSF6, SRSF7, SRSF9, SUGP1, TXNL4A, U2AF1, U2AF1L4, U2AF2, U2SURP, UPF3B, WBP11, XAB2, YBX1.